LncRNAs modulate MR of solid tumor cells by targeting glucose metabolism
LncRNA mediated metabolic reprogramming: the chief culprits of solid tumor malignant progression: an update review. Kun Fang, et al. Nutr Metab (Lond). 2024;21(NA). PMC11549785, F1

LncRNAs modulate MR of solid tumor cells by targeting glucose metabolism. LncRNAs orchestrate glucose metabolism by regulating the expression of metabolic enzymes and transporters or interacting with relevant signaling cascades, thereby controlling tumor MR. In this figure, we mainly summarize that lncRNA AF339830 and LINRIS inhibit ubiquitination of c-Myc, increase its’ protein stability, then activate the transcription of the LDHA gene or other glucose metabolism-related genes. Meanwhile, lncRNA NEAT1, LINC00963, and GBCDRlnc1 also inhibit the ubiquitination of PGK1, a critical metabolic enzyme in glucose metabolism, which significantly activates aerobic glycolysis of solid cancer cells by related signaling pathways. Besides, lncRNA AC020978, LINC01554 and LINC02774 significantly affect the function of HIF-1α-related pathway to take action in aerobic glycolysis of solid cancer cells. These findings collectively underscore the promising influence of lncRNAs on MR of solid tumors by influencing glucose metabolism

Automatic matches of the figure's words to Homo sapiens gene names (unchecked): NEAT1, LINC00963, ENO1, PGAM1, PGK1, MTOR, ATG5, ATG12, LINC01554, LINC02774, IGF2BP2, LDHA
